Pathway figure: Simplified diagram of the canonical and noncanonical NFKB pathways
Paper: Current Research on the Control Mechanisms of Cell Survival and Proliferation as Potential Interaction Sites with Pentacyclic Triterpenoids in Ovarian Cancer. Arkadiusz Orchel, et al. Int J Mol Sci. 2025 Dec;26(23). PMC12691802, F8
Automatic matches of the figure's words to Homo sapiens gene names (unchecked): IK, TNF, RELB

Caption: Simplified diagram of the canonical and noncanonical NF-κB pathways. Activation of the canonical pathway leads to phosphorylation of IKK and then IκB, followed by its ubiquitination and proteasomal degradation. This enables the release and translocation of NF-κB dimers to the nucleus and the regulation of gene expression associated with inflammation and cell survival. Activation of the noncanonical pathway, due to the activity of NIK and IKKα kinases, leads to translocation of the RelB/p52 complex to the nucleus, which influences lymphatic system development and immunoregulation. The arrow and line indicate a stimulating effect
